dodecan-1-ol + reduced [NADPH--hemoprotein reductase] + O2 = 1,4-dodecanediol + oxidized [NADPH--hemoprotein reductase] + H2O + H(+)
Rhea reaction RHEA:76763

Participants:
- dodecan-1-ol: CHEBI:28878; formula C12H26O, charge 0; SMILES CCCCCCCCCCCCO
- reduced [NADPH--hemoprotein reductase]: GENERIC:11964; reactive part FMNH2 (CHEBI:57618)
- O2 [dioxygen]: CHEBI:15379; formula O2, charge 0; SMILES O=O
- 1,4-dodecanediol: CHEBI:195422; formula C12H26O2, charge 0; SMILES CCCCCCCCC(O)CCCO
- oxidized [NADPH--hemoprotein reductase]: GENERIC:11965; reactive part FMN (CHEBI:58210)
- H2O [water]: CHEBI:15377; formula H2O, charge 0; SMILES O
- H(+) [hydron]: CHEBI:15378; formula H, charge 1; SMILES [H+]
Reaction SMILES (left to right): CCCCCCCCCCCCO.CC1=C(C)C=C2C(=C1)NC1=C(NC(=O)NC1=O)N2C[C@H](O)[C@H](O)[C@H](O)COP(=O)([O-])[O-].O=O>>CCCCCCCCC(O)CCCO.CC1=C(C)C=C2C(=C1)/N=C1/C(=O)[N-]C(=O)N=C1N2C[C@H](O)[C@H](O)[C@H](O)COP(=O)([O-])[O-].[H]O[H].[H+]
Status: approved, chemically balanced.

Enzymes curated in Swiss-Prot (8 proteins, 8 organisms):
- Aspergillus kawachii (strain NBRC 4308) (White koji mold) (Aspergillus awamori var. kawachi): CYP505E5, Self-sufficient cytochrome P450 monooxygenase CYP505E5 (G7XMT1; physiological direction left-to-right; experimental; PMID:36607403)
- Aspergillus niger: CYP505E5, Self-sufficient cytochrome P450 monooxygenase CYP505E5 (A0A100IM63; physiological direction left-to-right; experimental; PMID:36607403)
- Aspergillus niger (strain ATCC MYA-4892 / CBS 513.88 / FGSC A1513): CYP505E1, Self-sufficient cytochrome P450 monooxygenase CYP505E1 (A2QLV1; physiological direction left-to-right; experimental; PMID:36607403)
- Aspergillus terreus (strain NIH 2624 / FGSC A1156): CYP505E3, Self-sufficient cytochrome P450 monooxygenase CYP505E3 (Q0D1W9; physiological direction left-to-right; experimental; PMID:36607403)
- Exserohilum turcicum (strain 28A) (Northern leaf blight fungus) (Setosphaeria turcica): CYP505U2, Self-sufficient cytochrome P450 monooxygenase CYP505U2 (R0IGL9; physiological direction left-to-right; experimental; PMID:36607403)
- Penicillium camemberti (strain FM 013): CYP505E4, Self-sufficient cytochrome P450 monooxygenase CYP505E4 (A0A0G4P2K0; physiological direction left-to-right; experimental; PMID:36607403)
- Penicillium expansum (Blue mold rot fungus): CYP505E4, Self-sufficient cytochrome P450 monooxygenase CYP505E4 (A0A0A2J1Z6; physiological direction left-to-right; experimental; PMID:36607403)
- Penicillium freii: CYP505E4, Self-sufficient cytochrome P450 monooxygenase CYP505E4 (A0A101MN42; physiological direction left-to-right; experimental; PMID:36607403)

Literature: PMID:36607403
